Novel Experimental Therapies for Treatment of Pulmonary Arterial Hypertension
Novel Experimental Therapies for Treatment of Pulmonary Arterial Hypertension. Ronald Zolty. J Exp Pharmacol. 2021;13:817-857. PMC8380049, F4

RhoA/Rho-kinase signaling pathway. Wthin PAEcs and PASMCs, Rho-Rho kinase can be activated by several pathological mediators, including angiotensin II (Ang II), endothelin-1 (ET-1) and 5-hydroxytryptamine (5-HT). Rho-Rho kinase activation leads to inhibition of myosin light chain phosphatase (MLCPh) and subsequently vasoconstriction. Rho-Rho kinase also contributes to endothelial dysfunction through negative regulation of endothelial nitric oxide synthase (eNOS) and phosphatidylinositol 3-kinase (PI3K) activity causing reduced NO bioavailability.

Automatic matches of the figure's words to Homo sapiens gene names (unchecked): EDN1, ANGPT2, VPS51, RHO, RHOD, RHOA, RHOB, RHOC, PIK3CA, PIK3CB, PIK3CD, PIK3CG, PIK3R3, PIK3R4, PIK3R5, PIK3R6, PIK3R1, PIK3R2, NOS3, ENO4
